Protein: ARHGAP17 (Rho GTPase activating protein 17)
Species: Homo sapiens
Database: PhosphoSitePlus regulatory sites
Protein type: GAP; GAP, Rac/Rho
UniProt: Q68EM7

Modified sites with a known effect (1):
- S702 phosphorylation: LSAPRRYsSSLSPIQ | function: molecular association, regulation; intracellular localization | protein binding: TRIP10 (disrupted); FNBP1L (induced) | note: regulates invadopodia disassembly | PMID 26507661; 36571786
